Reaction: a fatty aldehyde (MNXM53135) + H2O2 (MNXM732620) = a long-chain fatty alcohol (MNXM731259) + O2 (MNXM735438)
Not balanced or not checked.

The same reaction in each source database:
- ModelSEED: O2 + Long-chain-alcohols = H2O2 + Fatty-Aldehydes

Names: RXN-4444.c; RXN-4444.v; RXN-4444.x

Source identifiers: ModelSEED rxn23934, ModelSEED rxn23935, ModelSEED rxn23936
MetaNetX MNXR176813
